1,2-bis(isothiazol-5-yl)disulfane
Homo sapiens, Comparative Toxicogenomics Database, MeSH C579148

1,2-bis(isothiazol-5-yl)disulfane results in decreased expression of protein:
- AR, CDKN1A, KLK3, TP53 (PMID 23056207)

1,2-bis(isothiazol-5-yl)disulfane results in increased activity of protein:
- CASP3, CASP9 (PMID 23056207)

1,2-bis(isothiazol-5-yl)disulfane results in decreased activity of protein:
- KAT5 (PMID 23056207)

Effects on cell and tissue processes:
- 1,2-bis(isothiazol-5-yl)disulfane results in increased activation of cysteine-type endopeptidase activity involved in apoptotic process, in Prostate, Cell Line, Tumor (PMID 23056207)
- 1,2-bis(isothiazol-5-yl)disulfane results in increased negative regulation of cell population proliferation, in Prostate, Cell Line, Tumor (PMID 23056207)
- [1,2-bis(isothiazol-5-yl)disulfane affects signal transduction in response to DNA damage] which affects the expression of and affects the phosphorylation of ATM protein, in Prostate, Cell Line, Tumor (PMID 23056207)
- [1,2-bis(isothiazol-5-yl)disulfane affects signal transduction in response to DNA damage] which affects the stability of KAT5 protein, in Prostate, Cell Line, Tumor (PMID 23056207)
